Reaction: Dolichyl beta-D-glucosyl phosphate + PP-Dol(-a1)GlcNAc(4-b1)GlcNAc(4-b1)Man[(6-a1)Man[(6-a1)Man(2-a1)Man](3-a1)Man(2-a1)Man](3-a1)Man(2-a1)Man(2-a1)Man = PP-Dol(-a1)GlcNAc(4-b1)GlcNAc(4-b1)Man[(6-a1)Man[(6-a1)Man(2-a1)Man](3-a1)Man(2-a1)Man](3-a1)Man(2-a1)Man(2-a1)Man(3-a1)Glc + Dolichol phosphate
Not balanced or not checked.

The same reaction in each source database:
- BiGG: H+ + Dolichol phosphate C15H27O4P + PP-Dol(-a1)GlcNAc(4-b1)GlcNAc(4-b1)Man[(6-a1)Man[(6-a1)Man(2-a1)Man](3-a1)Man(2-a1)Man](3-a1)Man(2-a1)Man(2-a1)Man(3-a1)Glc = PP-Dol(-a1)GlcNAc(4-b1)GlcNAc(4-b1)Man[(6-a1)Man[(6-a1)Man(2-a1)Man](3-a1)Man(2-a1)Man](3-a1)Man(2-a1)Man(2-a1)Man + Dolichyl beta-D-glucosyl phosphate

Names: Alpha-1,3-glucosyltransferase (doldpglcnacglcnacman(man(manman)manman)manmanmanglc)

Source identifiers: BiGG DOLPGT1
MetaNetX MNXR97712
